AP-Site-Created (cpd22278) in ModelSEED biochemistry

formula C5H8O11P2R2, charge -2; SMILES *OP(=O)([O-])OC[C@H]1O[C@@H](O)[C@H](O)[C@@H]1OP(=O)([O-])O*

Synonyms: 28S-rRNA-containing-aPurinic-Sites; a 28S rRNA containing an apurinic site

MetaCyc 28S-rRNA-containing-aPurinic-Sites, AP-Site-Created

Formed in:
- H2O + DNA-With-Hypoxanthines <=> HYXN + AP-Site-Created (rxn18015, EC 3.2.2.15)
- DNA-with-Uracils <=> Uracil + AP-Site-Created (rxn26015, EC 3.2.2.27)
- Damaged-DNA <=> AP-Site-Created (rxn26017, EC 3.2.2.23)
- H2O + 16S-rRNA-adenine1408 <=> Adenine + AP-Site-Created (rxn46707)
Consumed in:
- AP-Site-Created <=> AP site removed from DNA (rxn17815, EC 3.1.21.2)